Compound: Medicagenic acid 3-O-triglucoside
KEGG compound C08959

Properties
Formula: C48H76O21
Exact mass: 988.4879
Mol weight: 989.10

Classification
Lipids > PR  Prenol lipids > PR01 Isoprenoids > PR0106 C30 isoprenoids (triterpenes) > PR010615 Oleanane triterpenoids
Phytochemical compounds > Terpenoids > Triterpenoids (C30) > Others

Cross-references
CAS: 37838-43-0
PubChem: 11151
KNApSAcK: C00003533
NIKKAJI: J2.767.529H
